Enzyme: amylosucrase
EC 2.4.1.4
Class: Transferases > Glycosyltransferases > Hexosyltransferases
Systematic name: sucrose:(1->4)-alpha-D-glucan 4-alpha-D-glucosyltransferase
Also called: sucrose---glucan glucosyltransferase; sucrose-1,4-alpha-glucan glucosyltransferase; sucrose:1,4-alpha-D-glucan 4-alpha-D-glucosyltransferase

[Reaction]
* sucrose + [(1->4)-alpha-D-glucosyl]n = D-fructose + [(1->4)-alpha-D-glucosyl]n+1

[Reactions in KEGG]
* 1,4-alpha-D-Glucan(n) + Sucrose <=> 1,4-alpha-D-Glucan(n+1) + D-Fructose (R06052)
* Sucrose + Amylose <=> D-Fructose + Amylose (R01823)

[Substrates]
* sucrose; [(1->4)-alpha-D-glucosyl]n

[Products]
* D-fructose; [(1->4)-alpha-D-glucosyl]n+1

[Pathways]
* Starch and sucrose metabolism (map00500)
* Metabolic pathways (map01100)

[Comment]
* The glucansucrases transfer a D-glucosyl residue from sucrose to a glucan chain. They are classified based on the linkage by which they attach the transferred residue. In some cases, in which the enzyme forms more than one linkage type, classification relies on the relative proportion of the linkages that are generated. This enzyme extends the glucan chain by an alpha(1->4) linkage.

[Orthologs]
* amylosucrase (ams, K05341)

[History]
* EC 2.4.1.4 created 1961

[References]
* AVIGAD G et al. Enzymatic synthesis and reactions of a sucrose isomer alpha-D-galactopyranosyl-beta-D-fructofuranoside. J Biol Chem 224:295-307 (1957) PMID:13398406
* HEHRE EJ. Enzymic synthesis of polysaccharides: a biological type of polymerization. Adv Enzymol Relat Subj Biochem 11:297-337 (1951) PMID:24540594
* HEHRE EJ. Synthesis of a polysaccharide of the starch-glycogen class from sucrose by a cell free, bacterial enzyme system. J Biol Chem 177:267-79 (1949) PMID:18107430
